CLR-based networks of genes whose expression changed significantly due to aminoglycoside (gentamicin or kanamycin) treatment
Mistranslation of membrane proteins and two-component system activation trigger aminoglycoside-mediated oxidative stress and cell death. Michael A. Kohanski, et al. Cell. ;135(4):679-690. PMC2684502, F2

CLR-based networks of genes whose expression changed significantly due to aminoglycoside (gentamicin or kanamycin) treatment. In this figure, upregulated gene expression is shown in green, downregulated gene expression is in yellow, and non-perturbed gene expression is shown in light blue. Overlaid on these networks are the outliers from a screen of the single-deletion knockout (KO) library grown in the presence of 5µg/ml gentamicin (increased growth of KO, red rim; decreased growth of KO, blue rim; no change in growth of KO, black rim). We note that no single-knockouts of genes in these networks show decreased growth in the presence of gentamicin. (A) Network of genes showing pathway enrichment for the electron transport chain (ETC), tricarboxylic acid (TCA) cycle and respiration (p < 10−11), and transcription factor enrichment for metabolic regulators including ArcA (p = 1.8×10−12). (B) Network of genes showing pathway enrichment for the response to misfolded proteins (p = 1×10−17) and the heat shock sigma factor, σH (RpoH: p = 1.2×10−11).
